Organism: Homo sapiens

## Subunits
Origin recognition complex subunit 2 (ORC2, UniProt Q13416). Component of the origin recognition complex (ORC) that binds origins of replication. DNA-binding is ATP-dependent. The specific DNA sequences that define origins of replication have not been identified yet. ORC is required to assemble the pre-replication complex necessary to initiate DNA replication. Binds histone H3 and H4 trimethylation marks H3K9me3, H3K20me3 and H4K27me3. Stabilizes LRWD1, by protecting it from ubiquitin-mediated proteasomal degradation. Also stabilizes ORC3.
Origin recognition complex subunit 3 (ORC3, UniProt Q9UBD5). Component of the origin recognition complex (ORC) that binds origins of replication. DNA-binding is ATP-dependent. The specific DNA sequences that define origins of replication have not been identified yet. ORC is required to assemble the pre-replication complex necessary to initiate DNA replication. Binds histone H3 and H4 trimethylation marks H3K9me3, H3K27me3 and H4K20me3.
Origin recognition complex subunit 4 (ORC4, UniProt O43929). Component of the origin recognition complex (ORC) that binds origins of replication. DNA-binding is ATP-dependent. The specific DNA sequences that define origins of replication have not been identified yet. ORC is required to assemble the pre-replication complex necessary to initiate DNA replication. Binds histone H3 and H4 trimethylation marks H3K9me3, H3K27me3 and H4K20me3.
Origin recognition complex subunit 6 (ORC6, UniProt Q9Y5N6). Component of the origin recognition complex (ORC) that binds origins of replication. DNA-binding is ATP-dependent. The specific DNA sequences that define origins of replication have not been identified yet. ORC is required to assemble the pre-replication complex necessary to initiate DNA replication. Does not bind histone H3 and H4 trimethylation marks H3K9me3, H3K27me3 and H4K20me3.
X-ray repair cross-complementing protein 5 (XRCC5, UniProt P13010), EC 3.6.4.-. Single-stranded DNA-dependent ATP-dependent helicase. Has a role in chromosome translocation. The DNA helicase II complex binds preferentially to fork-like ends of double-stranded DNA in a cell cycle-dependent manner. It works in the 3'-5' direction. Binding to DNA may be mediated by XRCC6. Involved in DNA non-homologous end joining (NHEJ) required for double-strand break repair and V(D)J recombination. The XRCC5/6 dimer acts as regulatory subunit of the DNA-dependent protein kinase complex DNA-PK by increasing the affinity of the catalytic subunit PRKDC to DNA by 100-fold. The XRCC5/6 dimer is probably involved in stabilizing broken DNA ends and bringing them together. The assembly of the DNA-PK complex to DNA ends is required for the NHEJ ligation step. In association with NAA15, the XRCC5/6 dimer binds to the osteocalcin promoter and activates osteocalcin expression. The XRCC5/6 dimer probably also acts as a 5'-deoxyribose-5-phosphate lyase (5'-dRP lyase), by catalyzing the beta-elimination of the 5' deoxyribose-5-phosphate at an abasic site near double-strand breaks. XRCC5 probably acts as the catalytic subunit of 5'-dRP activity, and allows to 'clean' the termini of abasic sites, a class of nucleotide damage commonly associated with strand breaks, before such broken ends can be joined. The XRCC5/6 dimer together with APEX1 acts as a negative regulator of transcription.
X-ray repair cross-complementing protein 6 (XRCC6, UniProt P12956), EC 3.6.4.-; 4.2.99.-. Single-stranded DNA-dependent ATP-dependent helicase. Has a role in chromosome translocation. The DNA helicase II complex binds preferentially to fork-like ends of double-stranded DNA in a cell cycle-dependent manner. It works in the 3'-5' direction. Binding to DNA may be mediated by XRCC6. Involved in DNA non-homologous end joining (NHEJ) required for double-strand break repair and V(D)J recombination. The XRCC5/6 dimer acts as regulatory subunit of the DNA-dependent protein kinase complex DNA-PK by increasing the affinity of the catalytic subunit PRKDC to DNA by 100-fold. The XRCC5/6 dimer is probably involved in stabilizing broken DNA ends and bringing them together. The assembly of the DNA-PK complex to DNA ends is required for the NHEJ ligation step. Required for osteocalcin gene expression. Probably also acts as a 5'-deoxyribose-5-phosphate lyase (5'-dRP lyase), by catalyzing the beta-elimination of the 5' deoxyribose-5-phosphate at an abasic site near double-strand breaks. 5'-dRP lyase activity allows to 'clean' the termini of abasic sites, a class of nucleotide damage commonly associated with strand breaks, before such broken ends can be joined. The XRCC5/6 dimer together with APEX1 acts as a negative regulator of transcription.

Enzyme or complex: Ku-ORC complex